ModelSEED biochemistry: compounds

an 11a-hydroxytetracycline (cpd38565): formula C21H16N2O8R5, charge -1; SMILES *c1cc(*)c2c(c1O)C(=O)[C@]1(O)C(=O)[C@]3(O)C(=O)[C-](C(N)=O)C(=O)[C@@H](N(C)C)[C@@H]3[C@@H](*)[C@@H]1C2(*)*; ChEBI 144645; reaction: NADPH + O2 + H+ + a tetracycline <=> H2O + NADP + an 11a-hydroxytetracycline (rxn55056)
11a-hydroxy-oxytetracycline (cpd38566): formula C22H24N2O10, charge 0; SMILES C[NH+](C)[C@@H]1C([O-])=C(C(N)=O)C(=O)[C@@]2(O)C(=O)[C@@]3(O)C(=O)c4c(O)cccc4[C@@](C)(O)[C@H]3[C@H](O)[C@@H]12; InChIKey PMJXYABPGXMLDM-LUVPITIUSA-N; ChEBI 144646; reaction: NADPH + O2 + H+ + Oxytetracycline => H2O + NADP + 11a-hydroxy-oxytetracycline (rxn55057)
(1S,10S,10aS)-3-(CONH2)-9-Cl-1-(Me2N)-3,3a,4,10-(HO)4-10-Me-2,5-dioxo-1H,10aH,11H,11aH-cyclopenta[b]anthracen-6-olate (cpd38567): formula C21H23ClN2O8, charge 0; SMILES CN(C)[C@@H]1C(=O)C(O)(C(N)=O)C2(O)C(O)=C3C(=O)c4c(O)ccc(Cl)c4[C@@](C)(O)[C@H]3CC12; InChIKey IJKKFSRYRZQEBJ-VSSGKYIQSA-N; ChEBI 144647; reaction: NADPH + O2 + 3 H+ + Chlortetracycline => H2O + NADP + CO + (1S,10S,10aS)-3-(CONH2)-9-Cl-1-(Me2N)-3,3a,4,10-(HO)4-10-Me-2,5-dioxo-1H,10aH,11H,11aH-cyclopenta[b]anthracen-6-olate (rxn55058)
N-(4-carboxy-4-oxobutanoyl)-L-ethylglycylglycine (cpd38569): formula C11H14N2O7, charge -2; SMILES CC[C@H](NC(=O)CCC(=O)C(=O)[O-])C(=O)NCC(=O)[O-]; InChIKey RRBLCHIJUKCUNR-LURJTMIESA-L; synonyms 5-({(2S)-1-[(carboxylatomethyl)amino]-1-oxobutan-2-yl}amino)-2,5-dioxopentanoate; N-(4-carboxylato-4-oxobutanoyl)-L-ethylglycylglycinate; N-[(2S)-2-(4-carboxylato-4-oxobutanoylamino)butanoyl]glycinate; ChEBI 144697; reaction: H2O + N-(4-carboxy-4-oxobutanoyl)-L-ethylglycylglycine <=> 2-Oxoglutarate + N-(2-aminobutanoyl)glycine (rxn49118)
N-(2-aminobutanoyl)glycine (cpd38570): formula C6H12N2O3, charge 0; SMILES CC[C@H]([NH3+])C(=O)NCC(=O)[O-]; InChIKey SVHUWZOIWWJJJM-BYPYZUCNSA-N; synonyms N-[(2S)-ammoniobutanoyl]glycinate; {[(2S)-2-azaniumylbutanoyl]amino}acetate; ChEBI 144699; reaction: H2O + N-(4-carboxy-4-oxobutanoyl)-L-ethylglycylglycine <=> 2-Oxoglutarate + N-(2-aminobutanoyl)glycine (rxn49118)
an N-hexadecanoyl-sphingoid base (cpd38571): formula C19H38NO3R, charge 0; SMILES *[C@@H](O)[C@H](CO)NC(=O)CCCCCCCCCCCCCCC; synonyms palmitoylceramide; ChEBI 144703; reaction: Palmitoyl-CoA + Sphingoids <=> CoA + H+ + an N-hexadecanoyl-sphingoid base (rxn55062)
an N-octadecanoyl-sphingoid base (cpd38572): formula C21H42NO3R, charge 0; SMILES *[C@@H](O)[C@H](CO)NC(=O)CCCCCCCCCCCCCCCCC; synonyms a stearoyl-ceramide; ChEBI 144711; reaction: strcoa + Sphingoids <=> CoA + H+ + an N-octadecanoyl-sphingoid base (rxn55063)
an N-(very-long-chain fatty acyl)-sphingoid base (cpd38573): formula C4H7NO3R2, charge 0; SMILES *C(=O)N[C@@H](CO)[C@@H](*)O; synonyms very-long-chain fatty acyl ceramide; ChEBI 144712; reaction: C26-CoA + Sphingoids <=> CoA + H+ + an N-(very-long-chain fatty acyl)-sphingoid base (rxn55064)
an N-(ultra-long-chain-acyl)-sphingoid base (cpd38574): formula C4H7NO3R2, charge 0; SMILES *C(=O)N[C@@H](CO)[C@@H](*)O; synonyms ultra-long-chain acyl ceramide; ChEBI 144713; reaction: C26-CoA + Sphingoids <=> CoA + H+ + an N-(ultra-long-chain-acyl)-sphingoid base (rxn55067)
2',3,4-trihydroxy-trans-chalcone (cpd38576): formula C15H12O4, charge 0; SMILES O=C(/C=C/c1ccc(O)c(O)c1)c1ccccc1O; InChIKey PSYVAIWGYVDYHN-FNORWQNLSA-N; synonyms 2',3,4-trihydroxy-trans-chalcone anion; 2-[(2E)-3-(3,4-dihydroxyphenyl)prop-2-enoyl]phenolate; ChEBI 144744; reaction: O2 + 2 2',3,4-trihydroxy-trans-chalcone => 2 H2O + 2 3',4'-dihydroxyaurone (rxn55545)
3',4'-dihydroxyaurone (cpd38577): formula C15H10O4, charge 0; SMILES O=C1/C(=C/c2ccc(O)c(O)c2)Oc2ccccc21; InChIKey HCBULGQMULJTCM-ZSOIEALJSA-N; synonyms (2Z)-2-[(3,4-dihydroxyphenyl)methylidene]-1-benzofuran-3(2H)-one; ChEBI 144745; reaction: O2 + 2 2',3,4-trihydroxy-trans-chalcone => 2 H2O + 2 3',4'-dihydroxyaurone (rxn55545)
an anthocyanidin 3-O-beta-D-glucoside 5-O-beta-D-[(6-O-(E)-4-coumaroyl)glucoside] (cpd38578): formula C36H34O17R2, charge 0; SMILES *c1cc(-c2[o+]c3cc([O-])cc(OC4O[C@H](COC(=O)/C=C/c5ccc(O)cc5)[C@@H](O)[C@H](O)[C@H]4O)c3cc2O[C@@H]2O[C@H](CO)[C@@H](O)[C@H](O)[C@H]2O)cc(*)c1O; ChEBI 144773; reaction: 4-Coumaroyl-CoA + an anthocyanidin 3,5-di-O-beta-D-glucoside <=> CoA + an anthocyanidin 3-O-beta-D-glucoside 5-O-beta-D-[(6-O-(E)-4-coumaroyl)glucoside] (rxn49002)
an N-(omega-hydroxy-ultra-long chain fatty acyl)-sphingoid base (cpd38580): formula C5H10NO4R2, charge 0; SMILES *[C@@H](O)[C@H](CO)NC(=O)*CO; ChEBI 144784; reaction: a (9Z,12Z)-octadecadienoyl-containing triacyl-sn-glycerol + an N-(omega-hydroxy-ultra-long chain fatty acyl)-sphingoid base <=> Diacylglycerides + an N-[omega-(9Z,12Z-octadecadienoyloxy)-O-ultra-long chain fatty acyl]-sphingoid base (rxn55072)
an N-[omega-(9Z,12Z-octadecadienoyloxy)-O-ultra-long chain fatty acyl]-sphingoid base (cpd38581): formula C23H40NO5R2, charge 0; SMILES *[C@@H](O)[C@H](CO)NC(=O)*COC(=O)CCCCCCC/C=C\C/C=C\CCCCC; ChEBI 144785; reaction: a (9Z,12Z)-octadecadienoyl-containing triacyl-sn-glycerol + an N-(omega-hydroxy-ultra-long chain fatty acyl)-sphingoid base <=> Diacylglycerides + an N-[omega-(9Z,12Z-octadecadienoyloxy)-O-ultra-long chain fatty acyl]-sphingoid base (rxn55072)
a (1S,10aS)-3-(CONH2)-1-(Me2N)-3,3a,4,6-(HO)4-2,5-dioxo-1H,10aH,11H,11aH-cyclopenta[b]anthracene (cpd38585): formula C20H17N2O7R5, charge 0; SMILES *c1cc(*)c2c(c1O)C(=O)C1C(=O)C3(O)C([C@@H](*)[C@@H]1C2(*)*)[C@H](N(C)C)C(=O)C3(O)C(N)=O; ChEBI 144803; reaction: NADPH + O2 + 3 H+ + a tetracycline <=> H2O + NADP + CO + a (1S,10aS)-3-(CONH2)-1-(Me2N)-3,3a,4,6-(HO)4-2,5-dioxo-1H,10aH,11H,11aH-cyclopenta[b]anthracene (rxn55081)
(15S)-hydroperoxy-(11Z,13E)-eicosadienoate (cpd38590): formula C20H35O4, charge -1; SMILES CCCCC[C@@H](/C=C/C=C\CCCCCCCCCC(=O)[O-])OO; InChIKey KEXNVBSLXJLOPR-XMSPSUPSSA-M; synonyms (11Z,13E,15S)-15-hydroperoxyicosa-11,13-dienoate; ChEBI 144832; reaction: O2 + Icosadienoic acid => (15S)-hydroperoxy-(11Z,13E)-eicosadienoate (rxn55083)
3,6-dihydroxypyridine-2,5-dione (cpd38595): formula C5H2NO4, charge -1; SMILES O=C1CC(=O)C(=O)[N-]C1=O; InChIKey GEGLGDHHDKDRJE-UHFFFAOYSA-M; synonyms 5-hydroxy-3,6-dioxo-3,6-dihydropyridin-2-olate; ChEBI 144866; reaction: O2 + FADH2 + 6-chloropyridine-2,3,5-triol => H2O + FAD + H+ + Cl- + 3,6-dihydroxypyridine-2,5-dione (rxn55461)
6-chloro-3-hydroxypyridine-2,5-dione (cpd38596): formula C5HClNO3, charge -1; SMILES O=C1[CH-]C(=O)C(Cl)=NC1=O; InChIKey MSACGESTEMINKX-UHFFFAOYSA-N; synonyms 6-chloro-2,5-dioxo-2,5-dihydropyridin-3-ol(1-); 6-chloro-2,5-dioxo-2,5-dihydropyridin-3-olate; 6-chloro-3-hydroxypyridine-2,5-dione(1-); ChEBI 144867; reaction: O2 + FADH2 + 3,6-dichloropyridine-2,5-diol => H2O + FAD + H+ + Cl- + 6-chloro-3-hydroxypyridine-2,5-dione (rxn55460)
N(delta)-methyl-L-arginine (cpd38599): formula C7H17N4O2, charge 1; SMILES CN(CCC[C@H]([NH3+])C(=O)[O-])C(N)=[NH2+]; InChIKey XKCWNEVAXQCMGP-YFKPBYRVSA-O; ChEBI 144928; reaction: 2 H+ + N(omega)-hydroxy-N(delta)-methyl-L-arginine + 2 Fe(II)-[cytochrome b5] <=> H2O + N(delta)-methyl-L-arginine + 2 Fe(III)-[cytochrome b5] (rxn55112)
N(omega)-hydroxy-N(delta)-methyl-L-arginine (cpd38600): formula C7H17N4O3, charge 1; SMILES CN(CCC[C@H]([NH3+])C(=O)[O-])C(N)=[NH+]O; InChIKey AUQNEMXAWPGGNP-YFKPBYRVSA-O; synonyms NHAM; ChEBI 144929; reaction: 2 H+ + N(omega)-hydroxy-N(delta)-methyl-L-arginine + 2 Fe(II)-[cytochrome b5] <=> H2O + N(delta)-methyl-L-arginine + 2 Fe(III)-[cytochrome b5] (rxn55112)
glycero-2-phosphocholine (cpd38601): formula C8H20NO6P, charge 0; SMILES C[N+](C)(C)CCOP(=O)([O-])OC(CO)CO; InChIKey DQBGWLUPOYEQQT-UHFFFAOYSA-N; synonyms beta-GPC; beta-GPCho; beta-glycerophosphocholine; beta-glycerylphosphorylcholine; glycerol 2-phosphocholine; ChEBI 144950; reaction: H2O + glycero-2-phosphocholine => H+ + Glycerol + Phosphocholine (rxn55105)
N(6)-(2-hydroxyisobutanoyl)-L-lysine residue (cpd38602): formula C10H19N2O3R2, charge 1; SMILES *[NH2+][C@@H](CCCCNC(=O)C(C)(C)O)C(*)=O; synonyms Khib residue; N(6)-(2-hydroxy-2-methylpropanoyl)-L-lysine residue; N(6)-(2-hydroxyisobutyryl)-L-lysine residue; ChEBI 144968
2''-O-(2-hydroxyisobutanoyl)-ADP-D-ribose (cpd38603): formula C19H27N5O16P2, charge -2; SMILES CC(C)(O)C(=O)O[C@H]1C(O)O[C@H](COP(=O)([O-])OP(=O)([O-])OC[C@H]2O[C@@H](n3cnc4c(N)ncnc43)[C@H](O)[C@@H]2O)[C@H]1O; InChIKey TXHWICCBLWPPDD-YDKGJHSESA-L; ChEBI 144969; reaction: H2O + NAD + N(6)-(2-hydroxyisobutanoyl)-L-lysyl-[protein] <=> Nicotinamide + 2''-O-(2-hydroxyisobutanoyl)-ADP-D-ribose + L-lysyl-[protein] (rxn49619)
3''-O-propanoyl-ADP-D-ribose (cpd38605): formula C18H25N5O15P2, charge -2; SMILES CCC(=O)O[C@@H]1[C@@H](COP(=O)([O-])OP(=O)([O-])OC[C@H]2O[C@@H](n3cnc4c(N)ncnc43)[C@H](O)[C@@H]2O)OC(O)[C@@H]1O; InChIKey QXEZVVRQEHCZDW-PMJZGJRDSA-L; synonyms 3''-O-propionyl-ADP-D-ribose; ChEBI 145015; reaction: H2O + NAD + N(6)-propanoyl-L-lysyl-[protein] <=> Nicotinamide + 3''-O-propanoyl-ADP-D-ribose + L-lysyl-[protein] (rxn49552)
rebaudioside M (cpd38609): formula C56H90O33, charge 0; SMILES C=C1C[C@@]23CC[C@H]4[C@@](C)(CCC[C@@]4(C)C(=O)O[C@@H]4O[C@H](CO)[C@@H](O)[C@H](O[C@@H]5O[C@H](CO)[C@@H](O)[C@H](O)[C@H]5O)[C@H]4O[C@@H]4O[C@H](CO)[C@@H](O)[C@H](O)[C@H]4O)[C@@H]2CC[C@]1(O[C@@H]1O[C@H](CO)[C@@H](O)[C@H](O[C@@H]2O[C@H](CO)[C@@H](O)[C@H](O)[C@H]2O)[C@H]1O[C@@H]1O[C@H](CO)[C@@H](O)[C@H](O)[C@H]1O)C3; InChIKey GSGVXNMGMKBGQU-PHESRWQRSA-N; synonyms Reb M; Reb X; Reb-M; Reb-X; beta-D-glucopyranosyl-(1->2)-[beta-D-glucopyranosyl-(1->3)]-1-O-(13alpha-{[beta-D-glucopyranosyl-(1->2)-[beta-D-glucopyranosyl-(1->3)]-beta-D-glucopyranosyl]oxy}-18-oxo-5beta,8alpha,9beta,10alpha-kaur-16-en-18-yl)-beta-D-glucopyranose; rebaudioside X; ChEBI 145019; reaction: UDP-glucose + rebaudioside D <=> UDP + H+ + rebaudioside M (rxn55124)
L-allulose (cpd38611): formula C6H12O6, charge 0; SMILES O=C(CO)[C@@H](O)[C@@H](O)[C@@H](O)CO; InChIKey BJHIKXHVCXFQLS-ZXEDONINSA-N; synonyms (3S,4S,5S)-1,3,4,5,6-pentahydroxyhexan-2-one; keto-L-psicose; L-psicose; L-ribo-2-hexulose; MetaCyc CPD-24970, L-Psicose; ChEBI 145026; reaction: L-allulose <=> L-Fructose (rxn55126)
1-O-methyl-8-hydroperoxy-20-hydroxy-(5Z,9E,11Z,14Z)-eicosatetraenoate (cpd38613): formula C21H34O5, charge 0; SMILES COC(=O)CCC/C=C\CC(/C=C/C=C\C/C=C\CCCCCO)OO; InChIKey ZJMPTHRYKXAAMR-ZRRHSYQRSA-N; synonyms 8-hydroperoxy-20-hydroxy-(5Z,9E,11Z,14Z)-icosatetraenoic acid methyl ester; 8-hydroperoxy-omega-hydroxy-(5Z,9E,11Z,14Z)-icosatetraenoic acid methyl ester; methyl (5Z,9E,11Z,14Z)-8-hydroperoxy-20-hydroxyicosa-5,9,11,14-tetraenoate; methyl 8-hydroperoxy-20-hydroxy-(5Z,9E,11Z,14Z)-icosatetraenoate; methyl 8-hydroperoxy-20-hydroxy-(5Z,9E,11Z,14Z)-icosatetraenoyate; ChEBI 145033; reaction: O2 + 1-O-methyl-20-hydroxy-(5Z,8Z,11Z,14Z)-eicosatetraenoate => 1-O-methyl-8-hydroperoxy-20-hydroxy-(5Z,9E,11Z,14Z)-eicosatetraenoate (rxn55142)
1-O-methyl-12-hydroperoxy-20-hydroxy-(5Z,8Z,10E,14Z)-eicosatetraenoate (cpd38614): formula C21H34O5, charge 0; SMILES COC(=O)CCC/C=C\C/C=C\C=C\C(C/C=C\CCCCCO)OO; InChIKey HUFUYTHLHNPQBR-JGGWLCIRSA-N; synonyms 12-hydroperoxy-20-hydroxy-(5Z,8Z,10E,14Z)-icosatetraenoyl methyl ester; methyl (5Z,8Z,10E,14Z)-12-hydroperoxy-20-hydroxyeicosa-5,8,10,14-tetraenoate; methyl (5Z,8Z,10E,14Z)-12-hydroperoxy-20-hydroxyicosa-5,8,10,14-tetraenoate; methyl 12-hydroperoxy-omega-hydroxy-(5Z,8Z,10E,14Z)-icosatetraenoate; ChEBI 145034; reaction: O2 + 1-O-methyl-20-hydroxy-(5Z,8Z,11Z,14Z)-eicosatetraenoate => 1-O-methyl-12-hydroperoxy-20-hydroxy-(5Z,8Z,10E,14Z)-eicosatetraenoate (rxn55143)